L-methylmalonyl-CoA (cpd00891) in ModelSEED biochemistry

formula C25H35N7O19P3S, charge -5, mass 863.0; SMILES C[C@H](C(=O)[O-])C(=O)SCCNC(=O)CCNC(=O)[C@H](O)C(C)(C)COP(=O)([O-])OP(=O)([O-])OC[C@H]1O[C@@H](n2cnc3c(N)ncnc32)[C@H](O)[C@@H]1OP(=O)([O-])[O-]; InChIKey MZFOKIKEPGUZEN-AGCMQPJKSA-I

Synonyms: (R)-2-Methyl-3-oxopropionyl-CoA; (R)-3-Oxo-2-methylpropanoyl-CoA; (R)-Methylmalonyl-CoA; (R)-methylmalonyl-CoA; methylmalonyl-CoA

KEGG C01213; MetaCyc METHYL-MALONYL-COA; ChEBI 57326; BiGG mmcoa__R

Formed in:
- NAD + CoA + 3-Oxo-2-methylpropanoate <=> NADH + H+ + L-methylmalonyl-CoA (rxn02424, EC 1.2.1.18)
- NAD + CoA + (S)-Methylmalonate semialdehyde <=> NADH + H+ + L-methylmalonyl-CoA (rxn39396)
- ATP + CoA + Methylmalonate <=> PPi + AMP + L-methylmalonyl-CoA (rxn39397)
- (nothing) => L-methylmalonyl-CoA (rxn47473)
Consumed in:
- L-methylmalonyl-CoA <=> Succinyl-CoA (rxn00602, EC 5.4.99.2)
- L-methylmalonyl-CoA <=> D-methylmalonyl-CoA (rxn01996, EC 5.1.99.1)
- H2O + L-methylmalonyl-CoA => CoA + H+ + Methylmalonate (rxn02425)
- NADPH + 4 H+ + L-methylmalonyl-CoA + Acyl-CoA <=> H2O + NADP + CoA + CO2 + Multi-methyl-branched acyl-CoA (rxn15529, EC 2.3.1.111)
- H+ + L-methylmalonyl-CoA => CO2 + Propionyl-CoA (rxn15539, EC 4.1.1.41, 4.1.1.9)
- 7 NADPH + 15 H+ + 2 Malonyl-CoA + 5 L-methylmalonyl-CoA + Ethylmalonyl-CoA => 3 H2O + 7 NADP + 8 CoA + 8 CO2 + Tylactone (rxn15615)
- 6 NADPH + 13 H+ + Malonyl-CoA + 6 L-methylmalonyl-CoA => H2O + 6 NADP + 7 CoA + 7 CO2 + 8,8a-Deoxyoleandolide (rxn15617)
- 5 NADPH + 11 H+ + Malonyl-CoA + 5 L-methylmalonyl-CoA => 2 H2O + 5 NADP + 6 CoA + 6 CO2 + 10-Deoxymethynolide (rxn15619)
- 5 NADPH + 12 H+ + Malonyl-CoA + 6 L-methylmalonyl-CoA => 2 H2O + 5 NADP + 7 CoA + 7 CO2 + Narbonolide (rxn15621)
- 9 NADPH + 21 H+ + 7 Malonyl-CoA + 2-Methylbutyryl-CoA + 5 L-methylmalonyl-CoA => 5 H2O + 9 NADP + 13 CoA + 12 CO2 + 6,8a-Seco-6,8a-deoxy-5-oxoavermectin ''2a'' aglycone (rxn15623)
- 9 NADPH + 21 H+ + 7 Malonyl-CoA + 2-Methylbutyryl-CoA + 5 L-methylmalonyl-CoA => 6 H2O + 9 NADP + 13 CoA + 12 CO2 + 6,8a-Seco-6,8a-deoxy-5-oxoavermectin ''1a'' aglycone (rxn15625)
- 9 NADPH + 21 H+ + 7 Malonyl-CoA + Isobutyryl-CoA + 5 L-methylmalonyl-CoA => 5 H2O + 9 NADP + 13 CoA + 12 CO2 + 6,8a-Seco-6,8a-deoxy-5-oxoavermectin ''2b'' aglycone (rxn15627)
- 9 NADPH + 21 H+ + 7 Malonyl-CoA + Isobutyryl-CoA + 5 L-methylmalonyl-CoA => 6 H2O + 9 NADP + 13 CoA + 12 CO2 + 6,8a-Seco-6,8a-deoxy-5-oxoavermectin ''1b'' aglycone (rxn15629)
- 2 NADPH + 2 H+ + L-methylmalonyl-CoA + ACYL-COA <=> 2 NADP + CoA + CO2 + CPD-432 (rxn20218, EC 2.3.1.111)
- NADP + L-methylmalonyl-CoA <=> NADPH + CO2 + Acrylyl-CoA (rxn43157, EC 1.3.1.85)
- 8 NADPH + 12 H+ + 4 L-methylmalonyl-CoA + long-chain fatty acyl-[mycocerosate synthase] <=> 4 H2O + 8 NADP + 4 CoA + 4 CO2 + tetramethylated-mycocerosoyl-[mycocerosate synthase] (rxn48627)
- 6 NADPH + 9 H+ + 3 L-methylmalonyl-CoA + long-chain fatty acyl-[mycocerosate synthase] <=> 3 H2O + 6 NADP + 3 CoA + 3 CO2 + trimethylated-mycocerosoyl-[mycocerosate synthase] (rxn52944)
- H+ + L-methylmalonyl-CoA + ACP <=> CoA + CO2 + Propanoyl-ACP (rxn57535)